Starch and sucrose metabolism in Lactococcus cremoris subsp. cremoris NZ9000
Subsystem of Koduru2022 - Lactococcus lactis subsp. cremoris NZ9000 (BioModels MODEL2210190009), a genome-scale metabolic model of Lactococcus cremoris subsp. cremoris NZ9000. It holds 30 reactions and 24 genes.

reaction | equation | compartment | EC | gene rule | PMID
GNGH: 1,4-beta-D-Glucan glucohydrolase | X + 3 H2O → 4 D-Glucose | cytoplasm | 3.2.1.21 | COBRAProtein117 [LLNZ_RS01005] or COBRAProtein426 [LLNZ_RS02255] or COBRAProtein431 [LLNZ_RS08715] or COBRAProtein430 [LLNZ_RS07345] or COBRAProtein429 [LLNZ_RS05330] or COBRAProtein427 [LLNZ_RS03895] | -
DG1EP: D-glucose 1-epimerase | D-Glucose (glc-D_c) ⇌ D-Glucose (B-glc-D_c) | cytoplasm | 5.1.3.3 | COBRAProtein247 [LLNZ_RS11200] | -
MALP: maltose phosphorylase | Maltose + Phosphate ⇌ beta-D-Glucose 1-phosphate + D-Glucose | cytoplasm | 2.4.1.8 | COBRAProtein664 [o] or COBRAProtein354 [LLNZ_RS03865] or COBRAProtein353 [LLNZ_RS02320] | -
MLTG1: maltase-glucoamylase | H2O + maltotriose ⇌ D-Glucose + Maltose | cytoplasm | 3.2.1.20 | COBRAProtein596 [LLNZ_RS09365] or COBRAProtein597 [LLNZ_RS09375] | -
AMY1: 1,4-alpha-D-Glucan glucanohydrolase | H2O + strch ⇌ D-Glucose + strch1 | cytoplasm | 3.2.1.1 | COBRAProtein599 [LLNZ_RS03855] | -
RXN0-5395 | H2O + 3-B-D-glycosylglucose ⇌ 2 D-Glucose | cytoplasm | - | COBRAProtein664 [o] or COBRAProtein664 [o] or COBRAProtein628 [LLNZ_RS05535] or COBRAProtein664 [o] | -
GLCNMLTHYD | H2O + strch1 → D-Glucose + Maltose | cytoplasm | - | COBRAProtein664 [o] or COBRAProtein262 [LLNZ_RS09340] | -
MALT: alpha glucosidase | H2O + Maltose → 2 D-Glucose | cytoplasm | 3.2.1.20 | COBRAProtein355 [LLNZ_RS03860] | -
CBGH: cellobiose glucohydrolase | H2O + cellobiose → 2 D-Glucose | cytoplasm | - | COBRAProtein117 [LLNZ_RS01005] or COBRAProtein426 [LLNZ_RS02255] or COBRAProtein431 [LLNZ_RS08715] or COBRAProtein430 [LLNZ_RS07345] or COBRAProtein429 [LLNZ_RS05330] or COBRAProtein427 [LLNZ_RS03895] | -
F1PK: fructose 1 phosphate kinase | ATP + D Fructose 1 phosphate → ADP + D Fructose 1 6 bisphosphate + H | cytoplasm | 2.7.1.56 | COBRAProtein214 [LLNZ_RS07905] | -
SUPPSE: sucrose-phosphate phosphatase | H2O + Sucrose 6 phosphate → Phosphate + Sucrose | cytoplasm | 3.1.3.24 | - | -
SUCR: alpha glucoside glucohydrolase | H2O + Sucrose → D_Fructose + D-Glucose | cytoplasm | 3.2.1.26 | COBRAProtein355 [LLNZ_RS03860] | -
ISOMALTULOSE-SYNTHASE-RXN: Sucrose glucosylmutase | Sucrose ⇌ CPD-230 | cytoplasm | - | COBRAProtein664 [o] or COBRAProtein355 [LLNZ_RS03860] or COBRAProtein262 [LLNZ_RS09340] or COBRAProtein544 [LLNZ_RS03845] or COBRAProtein599 [LLNZ_RS03855] | -
FFSD: Sucrose 6-phosphate fructohydrolase | H2O + Sucrose 6 phosphate → D_Fructose + D Glucose 6 phosphate | cytoplasm | 3.2.1.26 | COBRAProtein355 [LLNZ_RS03860] | -
RAFH: invertase, cytoplasmic | H2O + Raffinose → D_Fructose + Melibiose | cytoplasm | 3.2.1.26 | COBRAProtein355 [LLNZ_RS03860] | -
TRE6PH: trehalose 6 phosphate hydrolase | H2O + alpha alpha Trehalose 6 phosphate → D Glucose 6 phosphate + D-Glucose | cytoplasm | 3.2.1.93 | COBRAProtein544 [LLNZ_RS03845] | -
TREH: alpha,alpha-trehalase | H2O + Trehalose → 2 D-Glucose | cytoplasm | 3.2.1.28 | COBRAProtein607 [LLNZ_RS04635] | -
MALTe: exo alpha-glucosidase | H2O + Maltose → 2 D-Glucose | extracellular | 3.2.1.20 | COBRAProtein544 [LLNZ_RS03845] | -
O16G2lu: oligo-1,6-glucosidase (strch2 ->strch3), extracellular | H2O + Starch, structure 2 (1,6-{2[1,4-Glc], [1,4-Glc]}) → D-Glucose + Maltose | cytoplasm | 3.2.1.10 | COBRAProtein664 [o] or COBRAProtein355 [LLNZ_RS03860] or COBRAProtein262 [LLNZ_RS09340] or COBRAProtein544 [LLNZ_RS03845] or COBRAProtein599 [LLNZ_RS03855] | -
GBEZ: 1 4 alpha glucan branching enzyme | 14glun → H2O + glygn1 | cytoplasm | - | COBRAProtein664 [o] or COBRAProtein355 [LLNZ_RS03860] or COBRAProtein262 [LLNZ_RS09340] or COBRAProtein544 [LLNZ_RS03845] or COBRAProtein599 [LLNZ_RS03855] or COBRAProtein264 [LLNZ_RS00845] | -
GLCP: glycogen phosphorylase | Phosphate + glygn1 → D Glucose 1 phosphate | cytoplasm | 2.4.1.1 | COBRAProtein263 [LLNZ_RS09345] | -
GLGC: glucose 1 phosphate adenylyltransferase | ATP + D Glucose 1 phosphate + H → ADPglucose + Diphosphate | cytoplasm | 2.7.7.27 | COBRAProtein267 [LLNZ_RS09360] and COBRAProtein266 [LLNZ_RS09355] | -
GLCS1: glycogen synthase ADPGlc | ADPglucose → ADP + Glycogen + H | cytoplasm | 2.4.1.21 | COBRAProtein265 [LLNZ_RS09350] and COBRAProtein264 [LLNZ_RS00845] | -
GLBRAN: 1,4-alpha-glucan branching enzyme (glygn1 -> glygn2) | glygn1 → glygn2 | cytoplasm | - | COBRAProtein664 [o] or COBRAProtein355 [LLNZ_RS03860] or COBRAProtein262 [LLNZ_RS09340] or COBRAProtein544 [LLNZ_RS03845] or COBRAProtein599 [LLNZ_RS03855] or COBRAProtein264 [LLNZ_RS00845] | -
TRE6PP: Trehalose-phosphatase | Phosphate + alpha alpha Trehalose 6 phosphate ⇌ glc-D-6-P + CPD-448 | cytoplasm | 3.1.3.12 | COBRAProtein664 [o] or COBRAProtein354 [LLNZ_RS03865] or COBRAProtein353 [LLNZ_RS02320] | -
RXN-12554: N,N'-diacetylchitobiose synthase | Chtn c + H2O → chtbs | cytoplasm | - | COBRAProtein664 [o] or COBRAProtein664 [o] or COBRAProtein628 [LLNZ_RS05535] or COBRAProtein664 [o] | -
RXN-12220: levan hydrolase | H2O + levan → D_Fructose + Sucrose | cytoplasm | - | COBRAProtein664 [o] or COBRAProtein664 [o] or COBRAProtein628 [LLNZ_RS05535] or COBRAProtein664 [o] | -
O16G1lu | H2O + glygn4 → D-Glucose + glygn5 | cytoplasm | - | COBRAProtein664 [o] or COBRAProtein355 [LLNZ_RS03860] or COBRAProtein262 [LLNZ_RS09340] or COBRAProtein544 [LLNZ_RS03845] or COBRAProtein599 [LLNZ_RS03855] | -
CYCLOMALTODEXTRINASE-RXN: cyclodextrinase | H2O + cyclodextrins → maltodextrins | cytoplasm | - | COBRAProtein664 [o] or COBRAProtein355 [LLNZ_RS03860] or COBRAProtein262 [LLNZ_RS09340] or COBRAProtein544 [LLNZ_RS03845] or COBRAProtein599 [LLNZ_RS03855] | -
RXN-12188: maltodextrinase | H2O + maltodextrins → D-Glucose + Maltose | cytoplasm | - | COBRAProtein664 [o] or COBRAProtein664 [o] or COBRAProtein628 [LLNZ_RS05535] or COBRAProtein664 [o] | -

Genes: COBRAProtein117, COBRAProtein426, COBRAProtein431, COBRAProtein430, COBRAProtein429, COBRAProtein427, COBRAProtein214, COBRAProtein247, COBRAProtein263, COBRAProtein265, COBRAProtein264, COBRAProtein267, COBRAProtein266, COBRAProtein664, COBRAProtein354, COBRAProtein353, COBRAProtein355, COBRAProtein544, COBRAProtein596, COBRAProtein597, COBRAProtein599, COBRAProtein607, COBRAProtein262, COBRAProtein628